C19orf57: innate immunity interactions
Curated in InnateDB. Organism: Homo sapiens.

AIMP2 interacts with C19orf57 (physical association). pull down, T cell, embryonic kidney cell line, PMID 16189514; affinity chromatography technology, PMID 16189514; two hybrid, PMID 21516116
C19orf57 interacts with COPS4 (physical association). pull down, T cell, embryonic kidney cell line, PMID 16189514; affinity chromatography technology, PMID 16189514
IKBKG interacts with C19orf57 (physical association). protein array, PMID 20098747
TRIM23 interacts with C19orf57 (physical association). two hybrid, PMID 25416956